# RET (ret proto-oncogene)

Organism: Homo sapiens
Source: PhosphoSitePlus regulatory sites

Modified sites with a known effect (21):
- Y586 phosphorylation: TWIENKLyGRISHAF | function: molecular association, regulation | protein binding: SHC1 (induced) | PMID 9047384
- T675 phosphorylation: PISSAEMtFRRPAQA | function: intracellular localization | process: signaling pathway regulation | note: modulates GDNF-induced downstream signaling and cell differentiation | PMID 22128160
- Y687 phosphorylation: AQAFPVSySSSGARR | function: molecular association, regulation; protein conformation; enzymatic activity, induced | process: cell growth, altered | protein binding: SHP-2 (induced) | PMID 20682772; 28009299
- S696 phosphorylation: SSGARRPsLDSMENQ | function: molecular association, regulation; enzymatic activity, induced | process: cytoskeletal reorganization | note: regulation of Rac activation and GDNF induced lamellipodia formation.; inhibits interaction of SHP2 with Ret Y687 | PMID 11886862; 20682772
- Y791 phosphorylation: HPHVIKLyGACSQDG | domain PK_Tyr_Ser-Thr | function: phosphorylation | process: transcription, altered | note: STAT3 Y705 phosphorylation | PMID 15753368; 20080836
- Y806 phosphorylation: PLLLIVEyAKYGSLR | domain PK_Tyr_Ser-Thr | function: enzymatic activity, induced | process: cell growth, altered | PMID 14711813
- Y809 phosphorylation: LIVEYAKyGSLRGFL | domain PK_Tyr_Ser-Thr | function: enzymatic activity, induced | process: cell growth, altered | PMID 14711813
- Y826 phosphorylation: SRKVGPGyLGSGGSR | domain PK_Tyr_Ser-Thr | function: enzymatic activity, induced | PMID 28009299
- Y864 phosphorylation: QISQGMQyLAEMKLV | domain PK_Tyr_Ser-Thr | function: enzymatic activity, induced | process: cell growth, altered | PMID 8637703
- S891 phosphorylation: EGRKMKIsDFGLSRD | domain PK_Tyr_Ser-Thr | function: phosphorylation | process: transcription, altered | note: STAT3 Y705 phosphorylation | PMID 15753368
- Y900 phosphorylation: FGLSRDVyEEDSYVK | domain PK_Tyr_Ser-Thr | function: enzymatic activity, induced | PMID 14711813; 16928683; 28009299
- Y905 phosphorylation: DVYEEDSyVKRSQGR | domain PK_Tyr_Ser-Thr | function: molecular association, regulation; enzymatic activity, induced; phosphorylation | process: cell growth, altered | protein binding: VAV1 (induced) | PMID 10445857; 11713247; 11956105; 12444552; 14711813; 16928683; 26147533; 28009299; 38378752; 8637703
- S909 phosphorylation: EDSYVKRsQGRIPVK | domain PK_Tyr_Ser-Thr | function: enzymatic activity, induced | note: Dual-speci?city kinase activity | PMID 28009299
- Y928 phosphorylation: ESLFDHIyTTQSDVW | domain PK_Tyr_Ser-Thr | function: enzymatic activity, induced | PMID 11956105
- Y952 phosphorylation: VTLGGNPyPGIPPER | domain PK_Tyr_Ser-Thr | function: enzymatic activity, induced | process: cell growth, altered | PMID 11956105; 8637703
- Y981 phosphorylation: DNCSEEMyRLMLQCW | domain PK_Tyr_Ser-Thr | function: molecular association, regulation; enzymatic activity, induced | protein binding: Src (induced) | PMID 11956105; 14766744
- Y1015 phosphorylation: MMVKRRDyLDLAAST | process: transcription, altered; cell growth, altered | PMID 12444552; 14981541
- K1060 ubiquitylation: PSTWIENkLYGMSDP | function: protein degradation; phosphorylation | note: Y341 phosphorylation increases Ret ubquitylation | PMID 24425877
- Y1062 phosphorylation: TWIENKLyGMSDPNW | function: molecular association, regulation; enzymatic activity, induced; phosphorylation | process: apoptosis, induced; apoptosis, inhibited; cytoskeletal reorganization; transcription, altered; cell growth, altered | protein binding: SHP-2 (induced); IRS1 (induced); RAPGEF1 (induced); SHC1 (effect not reported); FRS2 (induced); DOK6 (induced); GAB1 (induced); SHC3 (induced); SHC1 (induced); PKCA (induced); CRK (induced); PIK3R1 (induced) | PMID 10445857; 10919641; 10995764; 11002419; 11061555; 11313948; 11360177; 11713247; 11886862; 11956105; 12242309; 12444552; 12527893; 12771945; 14981541; 15286081; 15677445; 17210721; 20682772; 8663426
- Y1096 phosphorylation: RYPNDSVyANWMLSP | function: molecular association, regulation | protein binding: GRB2 (induced); PIK3R1 (induced) | PMID 10995764; 15677445
- K1107 ubiquitylation: MLSPSAAkLMDTFDS | function: protein degradation; phosphorylation | note: Y341 phosphorylation increases Ret ubquitylation | PMID 24425877

Protein type: EC 2.7.10.1; KINASE; Kinase, protein; Membrane protein, integral; Oncoprotein; Protein kinase, TK; Protein kinase, tyrosine (receptor)
UniProt: P07949
